Post-translational modifications identified of histones

Organism: Plasmodium falciparum 3D7
Source: Malaria Parasite Metabolic Pathways (MPMP)

Category: Genetic Information Processing > Histones and their modifications

Proteins in the map:
- PF3D7_0617800: histone H2A
- PF3D7_0320900
- PF3D7_1105100
- PF3D7_0714000: histone H2B variant
- PF3D7_0610400: histone H3
- PF3D7_0617900: histone H3 variant
- PF3D7_1333700: histone H3-like centromeric protein CSE4
- PF3D7_1105000
